Curated chemical-gene interactions, Comparative Toxicogenomics Database (part 4 of 4)
Organism: Rattus norvegicus

- [the compound co-treated with Iron co-treated with Hydrogen Peroxide] results in increased membrane lipid catabolic process, in Liver, Microsomes (PMID 12093485)
- the compound inhibits the reaction [[Freund's Adjuvant results in increased membrane lipid catabolic process] which results in increased abundance of Malondialdehyde], in Foot (PMID 39182545)
- the compound inhibits the reaction [[Freund's Adjuvant results in increased membrane lipid catabolic process] which results in increased abundance of Malondialdehyde], in Serum (PMID 39182545)
- the compound inhibits the reaction [Iron results in increased membrane lipid catabolic process], in Brain (PMID 12603077)
- the compound results in decreased membrane lipid catabolic process, in Liver (PMID 1511859)
- the compound results in decreased membrane lipid catabolic process, in Heart (PMID 8721639)
- the compound results in decreased membrane lipid catabolic process, in Microsomes, Liver (PMID 2116696)
- the compound results in increased membrane lipid catabolic process, in Brain (PMID 19615346)
- the compound results in increased membrane lipid catabolic process, in Liver, Microsomes (PMID 31542)
- the compound results in increased membrane lipid catabolic process, in Gastric Mucosa (PMID 20374237)
- the compound results in increased membrane lipid catabolic process, in Testis (PMID 15267151)
- Rutin inhibits the reaction [the compound results in increased membrane lipid catabolic process], in Gastric Mucosa (PMID 20374237)
- SOD1 protein inhibits the reaction [[the compound co-treated with Iron co-treated with Hydrogen Peroxide] results in increased membrane lipid catabolic process], in Liver, Microsomes (PMID 12093485)
- the compound inhibits the reaction [3,5-dichloroaniline results in decreased membrane organization], in Kidney Cortex, Cells, Cultured (PMID 26808022)
- the compound results in increased necrotic cell death, in Intestine, Small (PMID 37676835)
- [[Oxygen deficiency co-treated with Blood Glucose deficiency] co-treated with the compound] results in increased negative regulation of gastric mucosal blood circulation, in Stomach (PMID 11567657)
- the compound inhibits the reaction [geraniol results in increased negative regulation of response to ethanol], in Stomach (PMID 24337826)
- the compound inhibits the reaction [Freund's Adjuvant results in increased negative regulation of superoxide dismutase activity], in Foot (PMID 39182545)
- the compound results in increased negative regulation of superoxide dismutase activity, in Liver (PMID 30252991)
- the compound results in increased negative regulation of superoxide dismutase activity, in Kidney (PMID 30252991)
- the compound results in increased negative regulation of superoxide dismutase activity, in Brain (PMID 30252991)
- the compound results in increased neutrophil extravasation, in Gastric Mucosa (PMID 20374237)
- Rutin inhibits the reaction [the compound results in increased neutrophil extravasation], in Gastric Mucosa (PMID 20374237)
- [the compound co-treated with morin] inhibits the reaction [Freund's Adjuvant results in increased nitric oxide biosynthetic process], in Joints (PMID 25698669)
- the compound inhibits the reaction [Freund's Adjuvant results in increased nitric oxide biosynthetic process], in Joints (PMID 25698669)
- the compound promotes the reaction [Deoxycholic Acid results in increased ornithine catabolic process, by decarboxylation], in Colon, Intestinal Mucosa (PMID 6438153)
- the compound results in increased ornithine catabolic process, by decarboxylation, in Colon, Intestinal Mucosa (PMID 6438153)
- the compound results in increased positive regulation of apoptotic DNA fragmentation, in Gastric Mucosa, Cell Line (PMID 9851595)
- the compound results in increased positive regulation of apoptotic process, in Gastric Mucosa (PMID 29523851)
- Irbesartan inhibits the reaction [the compound results in increased positive regulation of apoptotic process], in Gastric Mucosa (PMID 29523851)
- Ranitidine inhibits the reaction [the compound results in increased positive regulation of apoptotic process], in Gastric Mucosa (PMID 29523851)
- the compound inhibits the reaction [3-chloro-4-hydroxyaniline results in increased positive regulation of cell death], in Kidney Cortex, Cells, Cultured (PMID 25446496)
- the compound results in increased positive regulation of ERK1 and ERK2 cascade, in Gastric Mucosa (PMID 29523851)
- Irbesartan inhibits the reaction [the compound results in increased positive regulation of ERK1 and ERK2 cascade], in Gastric Mucosa (PMID 29523851)
- Ranitidine inhibits the reaction [the compound results in increased positive regulation of ERK1 and ERK2 cascade], in Gastric Mucosa (PMID 29523851)
- the compound results in increased positive regulation of gastric acid secretion, in Stomach (PMID 29523851)
- Irbesartan inhibits the reaction [the compound results in increased positive regulation of gastric acid secretion], in Stomach (PMID 29523851)
- Ranitidine inhibits the reaction [the compound results in increased positive regulation of gastric acid secretion], in Stomach (PMID 29523851)
- the compound results in decreased positive regulation of prostaglandin biosynthetic process, in Stomach (PMID 11567657)
- [the compound results in decreased positive regulation of prostaglandin biosynthetic process] which results in decreased chemical synthesis of Dinoprostone, in Stomach (PMID 11567657)
- [Oxygen deficiency co-treated with Blood Glucose deficiency] promotes the reaction [the compound results in decreased positive regulation of prostaglandin biosynthetic process], in Stomach (PMID 11567657)
- [Oxygen deficiency co-treated with Blood Glucose deficiency] promotes the reaction [[the compound results in decreased positive regulation of prostaglandin biosynthetic process] which results in decreased chemical synthesis of Dinoprostone], in Stomach (PMID 11567657)
- [Ethanol results in increased positive regulation of response to drug] which results in increased susceptibility to the compound, in Stomach (PMID 24337826)
- the compound results in increased positive regulation of response to ethanol, in Stomach (PMID 24337826)
- [the compound co-treated with furegrelate] promotes the reaction [Furosemide results in increased positive regulation of urine volume], in Urinary Tract (PMID 8261690)
- the compound inhibits the reaction [nothofagin results in increased positive regulation of urine volume] (PMID 28284659)
- the compound results in decreased positive regulation of urine volume, in Urinary Tract (PMID 6945054)
- [the compound co-treated with Peptides] inhibits the reaction [Phenylephrine results in increased positive regulation of vasoconstriction], in Aorta, Thoracic (PMID 28987480)
- the compound inhibits the reaction [Acetylcholine results in increased positive regulation of vasoconstriction], in Umbilical Veins (PMID 27421582)
- the compound inhibits the reaction [Cadmium Chloride promotes the reaction [Norepinephrine results in increased positive regulation of vasoconstriction]], in Mesenteric Arteries (PMID 32738273)
- the compound inhibits the reaction [Cadmium Chloride promotes the reaction [Phenylephrine results in increased positive regulation of vasoconstriction]], in Aorta (PMID 32738273)
- the compound inhibits the reaction [Mercuric Chloride promotes the reaction [Phenylephrine results in increased positive regulation of vasoconstriction]], in Aorta, Thoracic (PMID 28987480)
- the compound inhibits the reaction [Phenylephrine results in increased positive regulation of vasoconstriction], in Aorta, Thoracic (PMID 28987480)
- the compound inhibits the reaction [Phenylephrine results in increased positive regulation of vasoconstriction], in Aorta (PMID 32738273)
- the compound promotes the reaction [Peptides inhibits the reaction [Mercuric Chloride promotes the reaction [Phenylephrine results in increased positive regulation of vasoconstriction]]], in Aorta, Thoracic (PMID 28987480)
- Mercuric Chloride promotes the reaction [the compound inhibits the reaction [Phenylephrine results in increased positive regulation of vasoconstriction]], in Aorta, Thoracic (PMID 28987480)
- Peptides inhibits the reaction [Mercuric Chloride promotes the reaction [the compound inhibits the reaction [Phenylephrine results in increased positive regulation of vasoconstriction]]], in Aorta, Thoracic (PMID 28987480)
- aliskiren inhibits the reaction [the compound results in decreased prostaglandin biosynthetic process], in Stomach (PMID 27645307)
- Famotidine inhibits the reaction [the compound results in decreased prostaglandin biosynthetic process], in Stomach (PMID 27645307)
- the compound results in decreased prostaglandin biosynthetic process, in Stomach (PMID 27645307)
- Arginine inhibits the reaction [[the compound affects prostaglandin metabolic process] which results in decreased abundance of Dinoprostone], in Gastric Mucosa (PMID 37483153)
- the compound affects prostaglandin metabolic process, in Gastric Mucosa (PMID 37483153)
- [the compound affects prostaglandin metabolic process] which results in decreased abundance of Dinoprostone, in Gastric Mucosa (PMID 37483153)
- NG-Nitroarginine Methyl Ester inhibits the reaction [Arginine inhibits the reaction [[the compound affects prostaglandin metabolic process] which results in decreased abundance of Dinoprostone]], in Gastric Mucosa (PMID 37483153)
- the compound results in increased prostaglandin production involved in inflammatory response, in Gastric Mucosa (PMID 29523851)
- [the compound results in increased prostaglandin production involved in inflammatory response] which results in increased secretion of Dinoprostone, in Gastric Mucosa (PMID 29523851)
- Irbesartan inhibits the reaction [the compound results in increased prostaglandin production involved in inflammatory response], in Gastric Mucosa (PMID 29523851)
- Irbesartan inhibits the reaction [[the compound results in increased prostaglandin production involved in inflammatory response] which results in increased secretion of Dinoprostone], in Gastric Mucosa (PMID 29523851)
- Ranitidine inhibits the reaction [the compound results in increased prostaglandin production involved in inflammatory response], in Gastric Mucosa (PMID 29523851)
- Ranitidine inhibits the reaction [[the compound results in increased prostaglandin production involved in inflammatory response] which results in increased secretion of Dinoprostone], in Gastric Mucosa (PMID 29523851)
- the compound inhibits the reaction [Deoxycholic Acid results in increased prostanoid biosynthetic process], in Colon, Intestinal Mucosa (PMID 6438153)
- the compound inhibits the reaction [[Deoxycholic Acid results in increased prostanoid biosynthetic process] which results in increased abundance of Dinoprostone], in Colon, Intestinal Mucosa (PMID 6438153)
- the compound inhibits the reaction [[Deoxycholic Acid results in increased prostanoid biosynthetic process] which results in increased abundance of Thromboxane B2], in Colon, Intestinal Mucosa (PMID 6438153)
- the compound results in decreased prostanoid biosynthetic process, in Colon, Intestinal Mucosa (PMID 6438153)
- [the compound results in decreased prostanoid biosynthetic process] which results in decreased abundance of Dinoprostone, in Colon, Intestinal Mucosa (PMID 6438153)
- [the compound results in decreased prostanoid biosynthetic process] which results in decreased abundance of Thromboxane B2, in Colon, Intestinal Mucosa (PMID 6438153)
- the compound affects pyridine metabolic process, in Urine (PMID 36868495)
- [the compound affects pyridine metabolic process] which results in decreased abundance of Niacinamide, in Urine (PMID 36868495)
- [the compound affects pyridine metabolic process] which results in decreased abundance of Quinolinic Acid, in Urine (PMID 36868495)
- [the compound co-treated with Sodium deficiency] results in decreased regulation of blood pressure, in Cardiovascular System (PMID 439781)
- the compound inhibits the reaction [defibrotide affects regulation of blood pressure], in Cardiovascular System (PMID 3063971)
- the compound inhibits the reaction [Dinoprostone affects regulation of blood pressure], in Cardiovascular System (PMID 6963085)
- the compound inhibits the reaction [Ethinyl Estradiol-Norgestrel Combination results in increased regulation of blood pressure], in Cardiovascular System (PMID 20632668)
- the compound inhibits the reaction [Hydralazine results in decreased regulation of blood pressure], in Cardiovascular System (PMID 712191)
- the compound inhibits the reaction [Lisinopril results in decreased regulation of blood pressure], in Cardiovascular System (PMID 10892668)
- the compound inhibits the reaction [Losartan results in decreased regulation of blood pressure], in Cardiovascular System (PMID 10892668, 7635531)
- the compound inhibits the reaction [Ramipril results in decreased regulation of blood pressure], in Cardiovascular System (PMID 7635531)
- the compound results in increased regulation of blood pressure, in Cardiovascular System (PMID 11159720)
- Losartan inhibits the reaction [the compound results in increased regulation of blood pressure], in Cardiovascular System (PMID 11159720)
- the compound inhibits the reaction [Dinoprostone affects regulation of heart rate], in Cardiovascular System (PMID 6963085)
- the compound affects regulation of mitochondrial membrane potential, in Gastric Mucosa (PMID 19220725)
- the compound affects regulation of mitochondrial membrane potential, in Stomach, Epithelial Cells, Cell Line (PMID 22653900)
- the compound affects regulation of mitochondrial membrane potential, in Intestines, Epithelial Cells, Cell Line (PMID 22653900)
- Melatonin inhibits the reaction [the compound affects regulation of mitochondrial membrane potential], in Gastric Mucosa (PMID 19220725)
- rebamipide inhibits the reaction [the compound affects regulation of mitochondrial membrane potential], in Stomach, Epithelial Cells, Cell Line (PMID 22653900)
- rebamipide inhibits the reaction [the compound affects regulation of mitochondrial membrane potential], in Intestines, Epithelial Cells, Cell Line (PMID 22653900)
- the compound affects the reaction [[Formaldehyde co-treated with Ovalbumin] affects the reaction [Methacholine Compounds affects regulation of respiratory system process]], in Lung (PMID 23871789)
- the compound inhibits the reaction [1-iodo-3-aminomethyl-5,6,7,8-tetrahydro-2-naphthol results in increased renal sodium excretion], in Kidney (PMID 1621809)
- the compound inhibits the reaction [Furosemide results in increased renal sodium excretion], in Urinary Tract (PMID 6587655)
- the compound inhibits the reaction [NPY protein results in increased renal sodium excretion], in Urine (PMID 10737671)
- the compound inhibits the reaction [sphingosine phosphorylcholine results in increased renal sodium excretion], in Kidney (PMID 16521006)
- the compound promotes the reaction [sphingosine 1-phosphate results in increased renal sodium excretion], in Kidney (PMID 16521006)
- the compound results in increased response to oxidative stress, in Intestines, Epithelial Cells, Cell Line (PMID 19148790)
- the compound results in increased response to oxidative stress, in Gastric Mucosa (PMID 19220725, 20374237)
- Melatonin inhibits the reaction [the compound results in increased response to oxidative stress], in Gastric Mucosa (PMID 19220725)
- Rutin inhibits the reaction [the compound results in increased response to oxidative stress], in Gastric Mucosa (PMID 20374237)
- [16,16-Dimethylprostaglandin E2 results in decreased response to xenobiotic stimulus] which results in decreased susceptibility to the compound, in Stomach (PMID 11567657)
- the compound affects riboflavin metabolic process, in Liver (PMID 36868495)
- the compound affects riboflavin metabolic process, in Urine (PMID 36868495)
- [the compound affects riboflavin metabolic process] which results in decreased abundance of Riboflavin, in Liver (PMID 36868495)
- [the compound affects riboflavin metabolic process] which results in decreased abundance of Riboflavin, in Urine (PMID 36868495)
- the compound affects ribonucleoside metabolic process, in Urine (PMID 36868495)
- the compound affects ribonucleoside metabolic process, in Serum (PMID 36868495)
- [the compound affects ribonucleoside metabolic process] which results in decreased abundance of Guanosine, in Urine (PMID 36868495)
- [the compound affects ribonucleoside metabolic process] which results in decreased abundance of Inosine, in Urine (PMID 36868495)
- [the compound affects ribonucleoside metabolic process] which results in decreased abundance of Uridine, in Urine (PMID 36868495)
- [the compound affects ribonucleoside metabolic process] which results in decreased abundance of xanthosine, in Urine (PMID 36868495)
- [the compound affects ribonucleoside metabolic process] which results in increased abundance of Uridine, in Serum (PMID 36868495)
- the compound inhibits the reaction [Vanadates results in decreased spermatogenesis], in Epididymis (PMID 34431458)
- the compound affects spermidine metabolic process, in Urine (PMID 36868495)
- [the compound affects spermidine metabolic process] which results in decreased abundance of Spermidine, in Urine (PMID 36868495)
- the compound affects spermine metabolic process, in Kidney (PMID 36868495)
- [the compound affects spermine metabolic process] which results in decreased abundance of Spermine, in Kidney (PMID 36868495)
- the compound affects steroid metabolic process, in Kidney (PMID 36868495)
- the compound affects steroid metabolic process, in Liver (PMID 36868495)
- the compound affects steroid metabolic process, in Urine (PMID 36868495)
- [the compound affects steroid metabolic process] which results in decreased abundance of Taurolithocholic Acid, in Liver (PMID 36868495)
- [the compound affects steroid metabolic process] which results in increased abundance of Glycochenodeoxycholic Acid, in Urine (PMID 36868495)
- [the compound affects steroid metabolic process] which results in increased abundance of ursodoxicoltaurine, in Kidney (PMID 36868495)
- the compound affects succinate metabolic process, in Urine (PMID 36868495)
- [the compound affects succinate metabolic process] which results in decreased abundance of Succinic Acid, in Urine (PMID 36868495)
- the compound results in increased superoxide anion generation, in Stomach, Epithelial Cells, Cell Line (PMID 22653900)
- rebamipide inhibits the reaction [the compound results in increased superoxide anion generation], in Stomach, Epithelial Cells, Cell Line (PMID 22653900)
- aliskiren inhibits the reaction [the compound results in decreased superoxide dismutase activity], in Stomach (PMID 27645307)
- Famotidine inhibits the reaction [the compound results in decreased superoxide dismutase activity], in Stomach (PMID 27645307)
- Famotidine inhibits the reaction [the compound results in decreased superoxide dismutase activity], in Gastric Mucosa (PMID 25926722)
- [the compound co-treated with morin] inhibits the reaction [Freund's Adjuvant results in decreased superoxide dismutase activity], in Joints (PMID 25698669)
- the compound inhibits the reaction [Freund's Adjuvant results in decreased superoxide dismutase activity], in Joints (PMID 25698669)
- the compound inhibits the reaction [Vanadates results in decreased superoxide dismutase activity], in Testis (PMID 34431458)
- the compound results in decreased superoxide dismutase activity, in Stomach (PMID 27645307, 28648817)
- the compound results in decreased superoxide dismutase activity, in Gastric Mucosa (PMID 25926722, 30580614)
- paeonol inhibits the reaction [the compound results in decreased superoxide dismutase activity], in Gastric Mucosa (PMID 30580614)
- Quercetin promotes the reaction [Famotidine inhibits the reaction [the compound results in decreased superoxide dismutase activity]], in Gastric Mucosa (PMID 25926722)
- Ranitidine inhibits the reaction [the compound results in decreased superoxide dismutase activity], in Stomach (PMID 28648817)
- Ranitidine inhibits the reaction [the compound results in decreased superoxide dismutase activity], in Gastric Mucosa (PMID 30580614)
- Silymarin inhibits the reaction [the compound results in decreased superoxide dismutase activity], in Stomach (PMID 28648817)
- the compound inhibits the reaction [Carrageenan results in decreased superoxide metabolic process], in Foot (PMID 34789018)
- the compound inhibits the reaction [[Vanadates affects testosterone biosynthetic process] which results in decreased abundance of Testosterone], in Serum (PMID 34431458)
- Colforsin inhibits the reaction [the compound inhibits the reaction [rutecarpine results in increased transepithelial chloride transport]], in Colon, Intestinal Mucosa (PMID 18187619)
- the compound inhibits the reaction [rutecarpine results in increased transepithelial chloride transport], in Colon, Intestinal Mucosa (PMID 18187619)
- the compound results in increased transepithelial transport, in Intestine, Small, Epithelial Cells, Cell Line (PMID 33276066)
- myricetin inhibits the reaction [the compound results in increased transepithelial transport], in Intestine, Small, Epithelial Cells, Cell Line (PMID 33276066)
- Quercetin inhibits the reaction [the compound results in increased transepithelial transport], in Intestine, Small, Epithelial Cells, Cell Line (PMID 33276066)
- the compound affects tricarboxylic acid metabolic process, in Kidney (PMID 36868495)
- the compound affects tricarboxylic acid metabolic process, in Urine (PMID 36868495)
- [the compound affects tricarboxylic acid metabolic process] which results in decreased abundance of Citric Acid, in Urine (PMID 36868495)
- [the compound affects tricarboxylic acid metabolic process] which results in decreased abundance of isocitric acid, in Kidney (PMID 36868495)
- [the compound affects tricarboxylic acid metabolic process] which results in decreased abundance of isocitric acid, in Urine (PMID 36868495)
- [the compound affects tricarboxylic acid metabolic process] which results in increased abundance of Citric Acid, in Kidney (PMID 36868495)
- the compound affects tryptophan metabolic process, in Kidney (PMID 36868495)
- [the compound affects tryptophan metabolic process] which results in decreased abundance of Hydroxyindoleacetic Acid, in Kidney (PMID 36868495)
- the compound affects urate metabolic process, in Kidney (PMID 36868495)
- [the compound affects urate metabolic process] which results in increased abundance of Uric Acid, in Kidney (PMID 36868495)
- the compound affects the reaction [Limonene affects the reaction [Phenylephrine results in increased vasoconstriction]], in Aorta (PMID 39551421)
- [the compound co-treated with EDN1 protein] results in increased vasoconstriction, in Mesenteric Arteries (PMID 2196965)
- [the compound co-treated with EDN2 protein] results in increased vasoconstriction, in Mesenteric Arteries (PMID 2196965)
- [the compound co-treated with EDN3 protein] results in increased vasoconstriction, in Mesenteric Arteries (PMID 2196965)
- [the compound co-treated with Halothane] results in increased vasoconstriction, in Aorta, Thoracic (PMID 2751124)
- [the compound co-treated with Phenylephrine] results in increased vasoconstriction, in Lung (PMID 17179254)
- [the compound co-treated with sarafotoxins s6] results in increased vasoconstriction, in Mesenteric Arteries (PMID 2196965)
- [the compound co-treated with Thiopental] results in increased vasoconstriction, in Arteries (PMID 1443750)
- the compound inhibits the reaction [Acetylcholine inhibits the reaction [Phenylephrine results in increased vasoconstriction]], in Thoracic Arteries (PMID 30244120)
- the compound inhibits the reaction [Aluminum Chloride promotes the reaction [Phenylephrine results in increased vasoconstriction]], in Aorta (PMID 28826906)
- the compound inhibits the reaction [Aluminum Chloride promotes the reaction [Phenylephrine results in increased vasoconstriction]], in Mesenteric Arteries (PMID 28826906)
- the compound inhibits the reaction [Arachidonic Acid results in increased vasoconstriction], in Kidney, Blood Vessels (PMID 12021577)
- the compound inhibits the reaction [Arachidonic Acid results in increased vasoconstriction], in Liver, Blood Vessels (PMID 3104084)
- the compound inhibits the reaction [Bradykinin results in increased vasoconstriction], in Arteries (PMID 2147865)
- the compound inhibits the reaction [Mercuric Chloride promotes the reaction [Phenylephrine results in increased vasoconstriction]], in Aorta, Thoracic (PMID 31415774)
- the compound inhibits the reaction [Mercuric Chloride results in increased vasoconstriction], in Tail, Blood Vessels (PMID 10790511)
- the compound inhibits the reaction [naringenin inhibits the reaction [Phenylephrine results in increased vasoconstriction]], in Aorta (PMID 34411564)
- the compound inhibits the reaction [Norepinephrine results in increased vasoconstriction], in Mesenteric Arteries (PMID 15302685)
- the compound inhibits the reaction [Norepinephrine results in increased vasoconstriction], in Kidney (PMID 3080585)
- the compound inhibits the reaction [Phenylephrine results in increased vasoconstriction], in Mesenteric Artery, Superior (PMID 15302685)
- the compound inhibits the reaction [Phenylephrine results in increased vasoconstriction], in Mesenteric Arteries (PMID 28826906)
- the compound inhibits the reaction [Phenylephrine results in increased vasoconstriction], in Aorta (PMID 28826906)
- the compound inhibits the reaction [Phenylephrine results in increased vasoconstriction], in Thoracic Arteries (PMID 30244120)
- the compound inhibits the reaction [Phenylephrine results in increased vasoconstriction], in Aorta, Thoracic (PMID 31415774)
- the compound inhibits the reaction [Propofol results in increased vasoconstriction], in Lung (PMID 17179254)
- the compound inhibits the reaction [Zymosan results in increased vasoconstriction], in Liver, Blood Vessels (PMID 3104084)
- the compound promotes the reaction [Enflurane results in increased vasoconstriction], in Aorta, Thoracic (PMID 2751124)
- the compound promotes the reaction [Isoflurane results in increased vasoconstriction], in Aorta, Thoracic (PMID 2751124)
- the compound results in decreased vasoconstriction, in Muscle, Skeletal, Blood Vessels (PMID 10729242)
- the compound results in increased vasoconstriction, in Kidney Medulla, Blood Vessels (PMID 3279819)
- the compound results in increased vasoconstriction, in Mesenteric Arteries (PMID 2196965)
- the compound results in increased vasoconstriction, in Muscle, Skeletal, Blood Vessels (PMID 1321188)
- Saralasin promotes the reaction [the compound results in increased vasoconstriction], in Kidney Medulla, Blood Vessels (PMID 3279819)
- [the compound co-treated with EDN1 protein] results in increased vasodilation, in Kidney (PMID 2196965)
- [the compound co-treated with Mercuric Chloride] inhibits the reaction [Acetylcholine results in increased vasodilation], in Tail, Blood Vessels (PMID 10790511)
- [the compound co-treated with Thiopental] inhibits the reaction [Propofol results in increased vasodilation], in Arteries (PMID 1443750)
- the compound inhibits the reaction [Acetylcholine results in increased vasodilation], in Blood Vessels (PMID 12883323)
- the compound inhibits the reaction [Acetylcholine results in increased vasodilation], in Coronary Vessels, Arterioles (PMID 20033351)
- the compound inhibits the reaction [Apomorphine results in increased vasodilation], in Cerebral Cortex, Blood Vessels (PMID 3795972)
- the compound inhibits the reaction [Dextroamphetamine results in increased vasodilation], in Cerebral Cortex, Blood Vessels (PMID 3795972)
- the compound inhibits the reaction [Oxygen results in increased vasodilation], in Lung, Arterioles (PMID 10839955)
- the compound inhibits the reaction [sarafotoxins s6 results in increased vasodilation], in Hindlimb, Blood Vessels (PMID 2196965)
- the compound promotes the reaction [Acetylcholine results in increased vasodilation], in Aorta, Thoracic (PMID 15265802)
- [Platelet Activating Factor co-treated with the compound] results in increased vasodilation, in Muscle, Skeletal, Blood Vessels (PMID 10729242)
- tempol inhibits the reaction [the compound promotes the reaction [Acetylcholine results in increased vasodilation]], in Aorta, Thoracic (PMID 15265802)
- the compound results in decreased wound healing, spreading of cells, in Intestine, Small, Epithelial Cells, Cell Line (PMID 28342779)
- the compound affects xanthine metabolic process, in Kidney (PMID 36868495)
- the compound affects xanthine metabolic process, in Urine (PMID 36868495)
- [the compound affects xanthine metabolic process] which results in decreased abundance of 1-methyluric acid, in Urine (PMID 36868495)
- [the compound affects xanthine metabolic process] which results in decreased abundance of Xanthine, in Urine (PMID 36868495)
- [the compound affects xanthine metabolic process] which results in increased abundance of 1-methyluric acid, in Kidney (PMID 36868495)

Compound: Indomethacin (MeSH D007213)
